hormonally upregulated Neu-associated kinase
KEGG ortholog K08797
Symbol: HUNK
EC: 2.7.11.1

[Functional classification]
  KEGG Orthology (KO) > Brite Hierarchies > Protein families: metabolism > Protein kinases
  Enzymes > 2. Transferases > 2.7  Transferring phosphorus-containing groups > 2.7.11  Protein-serine/threonine kinases > 2.7.11.1  non-specific serine/threonine protein kinase
  Protein kinases > Serine/threonine kinases: CAMK group > CAMKL family

[Genes in model organisms]
  Homo sapiens (human): HUNK
  Mus musculus (house mouse): Hunk
  Rattus norvegicus (rat): Hunk
  Danio rerio (zebrafish): 101887148, hunk
